Map: Interstrand crosslink repair
KEGG network variation map nt06508, Homo sapiens
Category: Pathway view; Replication and repair

[Members]
* Fanconi anemia pathway (N01464): FANCM+TOPBP1+MHF+FAAP24 -> ATR -> FAcore == FANCL+UBE2T -> FANCD2+FANCI+Ub
* Lesion bypass by TLS and DSB formation (N01465): FANCD2+FANCI+Ub -> FAN1 == SLX+MUS81+EME1 == ERCC4+ERCC1+SNM1A -> REV1,REV3L,REV7
* Homologous recombination in ICLR (N01466): FANCD2+FANCI+Ub -> BRCA1+BARD1 == BRIP1 == BRCA2+PALB2+DSS1 == RPA == HROB+MCM8+MCM9
* RAD51 -dsDNA destabilization (N01539): RFWD3 -| RPA,RAD51 == BCDX2+HELQ

[Diseases]
* Fanconi anemia (H00238)

[Cross-references]
* PATH: hsa03460
